RHEA:12649: L-rhamnose 1-dehydrogenase

Enzyme classification: EC 1.1.1.173, L-rhamnose 1-dehydrogenase; EC 1.1.1.378, L-rhamnose 1-dehydrogenase [NAD(P)(+)]
Equation: L-rhamnofuranose + NAD(+) = L-rhamnono-1,4-lactone + NADH + H(+)
Left side:
- L-rhamnofuranose: CHEBI:16935; formula C6H12O5, charge 0; SMILES C[C@H](O)[C@@H]1OC(O)[C@H](O)[C@@H]1O
- NAD(+) [NAD(1−)]: CHEBI:57540; formula C21H26N7O14P2, charge -1; SMILES NC(=O)c1ccc[n+]([C@@H]2O[C@H](COP(=O)([O-])OP(=O)([O-])OC[C@H]3O[C@@H](n4cnc5c(N)ncnc54)[C@H](O)[C@@H]3O)[C@@H](O)[C@H]2O)c1
Right side:
- L-rhamnono-1,4-lactone: CHEBI:17937; formula C6H10O5, charge 0; SMILES C[C@H](O)[C@@H]1OC(=O)[C@H](O)[C@@H]1O
- NADH [NADH(2−)]: CHEBI:57945; formula C21H27N7O14P2, charge -2; SMILES NC(=O)C1=CN([C@@H]2O[C@H](COP(=O)([O-])OP(=O)([O-])OC[C@H]3O[C@@H](n4cnc5c(N)ncnc54)[C@H](O)[C@@H]3O)[C@@H](O)[C@H]2O)C=CC1
- H(+) [hydron]: CHEBI:15378; formula H, charge 1; SMILES [H+]
Reaction SMILES (left to right): [H][C@@]1([C@H](C)O)OC(O)[C@H](O)[C@@H]1O.NC(=O)C1=CC=C[N+]([C@@H]2O[C@H](COP(=O)([O-])OP(=O)([O-])OC[C@H]3O[C@@H](N4C=NC5=C4N=CN=C5N)[C@H](O)[C@@H]3O)[C@@H](O)[C@H]2O)=C1>>[H][C@@]1([C@H](C)O)OC(=O)[C@H](O)[C@@H]1O.NC(=O)C1=CN([C@@H]2O[C@H](COP(=O)([O-])OP(=O)([O-])OC[C@H]3O[C@@H](N4C=NC5=C4N=CN=C5N)[C@H](O)[C@@H]3O)[C@@H](O)[C@H]2O)C=CC1.[H+]
Status: approved, chemically balanced.
Gene Ontology function: GO:0050034 L-rhamnose 1-dehydrogenase activity
Cross-references: MetaCyc RXN-12158; MetaCyc L-RHAMNOSE-1-DEHYDROGENASE-RXN; KEGG R03942

Enzymes curated in Swiss-Prot (3 proteins, 3 organisms):
- Azotobacter vinelandii (strain DJ / ATCC BAA-1303): LRA1, L-rhamnose 1-dehydrogenase (NAD(P)(+)) (C1DMX5; physiological direction left-to-right; experimental; PMID:18505728, PMID:33482017)
- Scheffersomyces stipitis (strain ATCC 58785 / CBS 6054 / NBRC 10063 / NRRL Y-11545) (Yeast) (Pichia stipitis): DHG2, L-rhamnose-1-dehydrogenase (A3LZU7; experimental; PMID:18400031, PMID:18505728)
- Sphingomonas sp. (strain SKA58): LRA1, L-rhamnose 1-dehydrogenase (NAD(P)(+)) (Q1NEJ0; physiological direction left-to-right; experimental; PMID:19187228)

Literature: PMID:19187228, PMID:18400031, PMID:18505728
